IL1RAPL1: innate immunity interactions
Curated in InnateDB. Organism: Homo sapiens.

IL1RAPL1 interacts with CREB1 (physical association; IL1RAPL1 dna). chromatin immunoprecipitation array, lymphocyte, chronic myeloid leukemia cell line, PMID 18160048
IL1RAPL1 physically interacts with IL37 (physical interaction). solid phase assay, PMID 25654981